Organism: Homo sapiens

Subunits:
Interleukin-12 subunit alpha (IL12A, UniProt P29459). Cytokine that can act as a growth factor for activated T and NK cells, enhance the lytic activity of NK/lymphokine-activated Killer cells, and stimulate the production of IFN-gamma by resting PBMC.
Interleukin-12 subunit beta (IL12B, UniProt P29460). Cytokine that can act as a growth factor for activated T and NK cells, enhance the lytic activity of NK/lymphokine-activated killer cells, and stimulate the production of IFN-gamma by resting PBMC.

Enzyme or complex: IL12A-IL12B complex